# Beta-Amyloid Protein-Protease Inhibitor Superfamily (Transporter Classification Database)

This superfamily includes beta-amyloid proteins (TC# 1.C.50) and protease inhibitors (TC# 8.B.13) as well as a few additional proteins such as TC# 8.A.77.1.8 and TC# 9.B.87.1.17. Several members of this superfamily have internal repeat sequences of about 20-60 residues.
1.C.50 - The Amyloid β-Protein Peptide (AβPP) Family
8.B.13 - The Kunitz-type Serine Protease Inhibitor (HAI) Family